PLC-gamma-2-SLP-76-Lyn-Grb2 complex
Homo sapiens, CORUM

Analyses done with different GST-PLC-gamma-2 fusion proteins from resting and CRP (collagen-related peptide) stimulated platelets.

Functions: cell surface receptor protein tyrosine kinase signaling pathway; blood coagulation; phosphatidylinositol-mediated signaling
Cell line: platelet
Purification: pull down
Reference: PMID 10469124

Subunits (4):
- GRB2 (growth factor receptor bound protein 2): Growth factor receptor-bound protein 2
- LCP2 (lymphocyte cytosolic protein 2): Lymphocyte cytosolic protein 2
- LYN (LYN proto-oncogene, Src family tyrosine kinase): Tyrosine-protein kinase Lyn
- PLCG2 (phospholipase C gamma 2): 1-phosphatidylinositol 4,5-bisphosphate phosphodiesterase gamma-2
